Candidate Homo sapiens genes, from OCR of the figure and alias matching: ISG15, IRF1, LZTR1

Caption: Proviral functions of CypA in HCV replication. (Left panel) CypA roles in HCV replication. CypA recruits ISGylated NS5A to PKR, inhibiting the PKR signaling pathway and nuclear migration of IRF1. CypA participates in the genomic replication of HCV by interacting with viral proteins: NS5B and NS5A, within the double-membrane vesicles (DMVs) that provide an isolated compartment for HCV RNA-dependent RNA replication. (Right panel) Two ways of antiviral machinery of CsA – a CypA inhibitor. It interferes with CypA–NS5A interaction, resulting in activation of PKR-mediated antiviral response. Alternatively, CsA blocks CypA binding to NS5A and NS5B, the main components of the RNA-dependent RNA polymerase complex, finally resulting in disruption of DMV formation. Abbreviations: CypA, cyclophilin A; NS, nonstructural viral protein; ISG15, interferon-stimulated gene product 15; PKR, protein kinase R; IRF1, interferon regulatory factor 1; CsA, cyclosporin A.
Paper: Repurposing of cyclophilin A inhibitors as broad-spectrum antiviral agents. Jinhe Han, et al. Drug Discov Today. 2022 Jul;27(7):1895-1912. PMC9123807, F1
Pathway figure: Repurposing of cyclophilin A inhibitors as broad-spectrum antiviral agents
